Organism: Agrobacterium fabrum (strain C58 / ATCC 33970) (Agrobacterium tumefaciens (strain C58))

Sub-pathway: AMP from IMP
Step 1 of 2: Adenylosuccinate synthetase, gene purA (Atu2447), UniProt Q8UCN6, EC 6.3.4.4
  IMP + L-aspartate + GTP = N(6)-(1,2-dicarboxyethyl)-AMP + GDP + phosphate + 2 H(+) [RHEA:15753]
  Cofactors: Mg(2+)
  Location: Cytoplasm
  Function: Plays an important role in the de novo pathway of purine nucleotide biosynthesis. Catalyzes the first committed step in the biosynthesis of AMP from IMP.
  Evidence for the pathway: by sequence model

Pathway: AMP biosynthesis via de novo pathway (purine metabolism) in Agrobacterium fabrum (strain C58 / ATCC 33970) (Agrobacterium tumefaciens (strain C58)).
